tRNA containing N7-methylguanine (cpd12486) in ModelSEED biochemistry

formula C21H29N5O20P3R2, charge -3, mass 767.0

KEGG C04160

Formed in:
- S-Adenosyl-L-methionine + tRNA <=> S-Adenosyl-homocysteine + tRNA containing N7-methylguanine (rxn05867, EC 2.1.1.33)
- S-Adenosyl-L-methionine + tRNA guanine <=> S-Adenosyl-homocysteine + tRNA containing N7-methylguanine (rxn11550, EC 2.1.1.33)